Reaction: UDP + G12573 = [Protein]-L-serine + UDP-N-acetyl-D-glucosamine
Not balanced or not checked.

The same reaction in each source database:
- KEGG: UDP-N-acetyl-D-glucosamine + [Protein]-L-serine <=> UDP + G12573

Names: protein O-GlcNAc transferase
EC numbers: 2.4.1.255 (protein O-GlcNAc transferase)
Source identifiers: KEGG R09304
MetaNetX MNXR112735
